Relations of Homo sapiens TP63 in Comparative Toxicogenomics Database, through Pathway Commons
Gene-to-gene relations here were derived automatically, often by joining two papers through a shared chemical. They need not mean that one gene acts on the other.

TP63 changes the state of ADRM1 [PMID 20959455]; AREG [PMID 23159501, 25566987]; CSF2 [PMID 23159501, 25566987]; CXCL8 [PMID 21757418, 22331494, 23159502, 25566987]; IL1B [PMID 23159501, 23159502, 25566987]; IL6 [PMID 23159501, 23159502, 25219656, 25566987, 31268311]; MMP2 [PMID 25566987, 26179980]; NOS2 [PMID 20959455]; PARP1 [PMID 25667043]; TNF [PMID 23159501, 25566987, 31268311]; TP53 [PMID 21756780, 25566987]; UCHL5 [PMID 20959455].
TP63 controls expression of ADRM1 [PMID 20959455]; AKT1 [PMID 21266360]; ATM [PMID 20663147]; BAX [PMID 7834749, 11684014, 11932750, 14729977, 18223689, 19783996 and 3 more]; CDKN1A [PMID 9774969, 12374749, 15965232, 16462763, 17965458, 18037962 and 4 more]; DDIT3 [PMID 20959455]; DICER1 [PMID 20962848]; MIR630; NFYA [PMID 20959455]; NOS2 [PMID 20959455].
TP63 has its expression controlled by BMI1; BMP4 [PMID 30397335]; IKBKB [PMID 21466819]; IRF3 [PMID 21466819]; NOG [PMID 27188386]; TNF [PMID 30096344]; TNFSF10 [PMID 21252285]; TP53 [PMID 14576823, 20043870, 20803015, 25667043].
TP63 has its state changed by GCLC [PMID 18556457, 25446071]; RCHY1 [PMID 23271742]; RELA [PMID 21088498]; SLC31A1 [PMID 20959455, 21088498, 21191146, 21274007, 21527555, 25594011]; SLC39A8 [PMID 18556457, 25446071]; SP1 [PMID 18556457, 25446071].
TP63 is affected by (S)-naringenin [PMID 36235125]; 17beta-estradiol [PMID 19619570, 23373633, 32622090]; 2,3,7,8-tetrachlorodibenzodioxine [PMID 19619570, 23152189]; 4-hydroxynon-2-enal [PMID 15607904]; Aflatoxin B2 alpha [PMID 30157460]; Arsenic Trioxide [PMID 23271742]; CGP 52608 [PMID 28238834]; Copper [PMID 16391388]; Lactic Acid [PMID 30851411]; N-benzyloxycarbonyl-L-leucyl-L-leucyl-L-leucinal [PMID 21088498]; Octicizer [PMID 35503735]; Resveratrol [PMID 18347188]; S-(1,2-dichlorovinyl)-L-cysteine [PMID 35811015]; afimoxifene [PMID 23373633]; aflatoxin B1 [PMID 27153756]; all-trans-retinoic acid [PMID 30397335]; amphotericin B [PMID 28534445]; antimonite [PMID 32076005]; antineoplastic agent [PMID 20043870]; apigenin [PMID 19397994]; arsenite(3-) [PMID 22011395, 32076005]; benzo[a]pyrene [PMID 27901495, 30157460]; bisphenol A [PMID 31601247, 36235125]; bisphenol F [PMID 31601247]; butan-1-ol [PMID 29432896].
TP63 is affected by butane-2,3-dione [PMID 32112875]; cadmium atom [PMID 20049202]; cadmium dichloride [PMID 25446071]; calcitriol [PMID 26485663]; camptothecin [PMID 23376119]; chloropicrin [PMID 26352163, 28476498]; chrysin [PMID 18331776, 19397994]; cisplatin [PMID 20959455, 21088498, 21191146, 21252285, 21266360, 21274007 and 2 more]; cobalt dichloride [PMID 25446071]; copper(II) sulfate [PMID 19549813]; crocidolite asbestos [PMID 17331233]; cycloheximide [PMID 20043870]; dorsomorphin [PMID 27188386]; entinostat [PMID 20043870]; ethanol [PMID 29432896]; ethyl methanesulfonate [PMID 23649840]; ethylenediaminetetraacetic acid [PMID 25446071]; eugenol [PMID 17936526]; formaldehyde [PMID 23649840]; fulvestrant [PMID 31601247]; genistein [PMID 15256057]; isobutanol [PMID 29432896]; kaempferol [PMID 18331776, 19397994]; lactacystin [PMID 21191146]; leptomycin B [PMID 20803015].
TP63 is affected by lipopolysaccharide [PMID 35811015]; lithium chloride [PMID 23527032]; luteolin [PMID 18331776, 19397994]; melphalan [PMID 22363485]; methyl methanesulfonate [PMID 23649840]; myricetin [PMID 19397994]; nickel dichloride [PMID 21466819, 25446071]; panobinostat [PMID 20043870]; perfluorooctanoic acid [PMID 37738295]; phenylmercury acetate [PMID 27188386]; progesterone [PMID 21795739]; quercetin [PMID 18331776, 19397994]; quercitrin [PMID 25193878]; silicon dioxide [PMID 23806026, 25351596, 25895662, 35288261]; silver molecular entity [PMID 29703973, 30096344]; sirolimus [PMID 20038814]; sodium arsenite [PMID 20056578, 25199682]; topotecan [PMID 23376119, 25667043]; trichostatin A [PMID 20043870, 24935251]; troglitazone [PMID 32822399]; urethane [PMID 28818685]; valproic acid [PMID 20043870, 24383497, 26272509, 27188386].
TP63 is in a complex with ADRM1; ATM; BBC3; DDIT3; DICER1; HDAC1; MIR630; NFYA; RELA; RORA; TP53; UCHL5.